Pathway: 1-deoxy-D-xylulose 5-phosphate biosynthesis
Organism: Bacillus cereus (strain ZK / E33L)

Class: Metabolic intermediate biosynthesis

Sub-pathway: 1-deoxy-D-xylulose 5-phosphate from D-glyceraldehyde 3-phosphate and pyruvate
Step 1 of 1: 1-deoxy-D-xylulose-5-phosphate synthase, gene dxs (BCE33L3930), UniProt Q635A7, EC 2.2.1.7
  D-glyceraldehyde 3-phosphate + pyruvate + H(+) = 1-deoxy-D-xylulose 5-phosphate + CO2 [RHEA:12605]
  Cofactors: Mg(2+), thiamine diphosphate
  Evidence for the pathway: by sequence model
